MNXR190696: ATP:pantetheine-4'-phosphate adenylyltransferase

Reaction: 3'-dephospho-CoA (MNXM1104543) + diphosphate (MNXM11) = H(+) (MNXM1) + (R)-4'-phosphopantetheine (MNXM373) + ATP (MNXM3)
Mass and charge balanced.
EC numbers: 2.7.7.3 (pantetheine-phosphate adenylyltransferase)

The same reaction in each source database:
- BiGG APPAT (ATP:pantetheine-4'-phosphate adenylyltransferase): Dephospho-CoA + Diphosphate = ATP C10H12N5O13P3 + 2 H+ + Pantetheine 4'-phosphate
- BiGG PTPATe (Phosphopantetheine Adenylyltransferase, Extracellular): Diphosphate + Dephospho-CoA = H+ + ATP C10H12N5O13P3 + Pantetheine 4'-phosphate
- BiGG PTPATi (Pantetheine-phosphate adenylyltransferase): Dephospho-CoA + Diphosphate = ATP C10H12N5O13P3 + H+ + Pantetheine 4'-phosphate
- BiGG PTPATim (Panthetheine phosphate adenylyltransferase): Dephospho-CoA + Diphosphate = ATP C10H12N5O13P3 + H+ + Pantetheine 4'-phosphate
- KEGG R03035 (ATP:pantetheine-4'-phosphate adenylyltransferase): ATP + Pantetheine 4'-phosphate <=> Diphosphate + Dephospho-CoA
- MetaCyc PANTEPADENYLYLTRAN-RXN: H+ + 4'-phosphopantetheine + ATP => 3'-dephospho-CoA + diphosphate
- Rhea 19801: (R)-4'-phosphopantetheine + ATP + H(+) = 3'-dephospho-CoA + diphosphate
- SABIO-RK 12078: Diphosphate + 3'-Dephospho-CoA = ATP + 4'-Phosphopantetheine
- SABIO-RK 2884: ATP + 4'-Phosphopantetheine = Diphosphate + Dephospho-CoA
- ModelSEED rxn02175 (ATP:pantetheine-4'-phosphate adenylyltransferase; 3'-dephospho-CoA pyrophosphorylase; Pantetheine-phosphate adenylyltransferase; Phospho-pantethiene adenylyltransferase; R03035; dephospho-CoA pyrophosphorylase; dephospho-coenzyme A pyrophosphorylase; pantetheine phosphate adenylyltransferase; pantetheine-phosphate adenylyltransferase; pantetheine-phosphateadenylyltransferase; panthetheine-phosphate adenylyltransferase): ATP + Phosphopantetheine = PPi + Dephospho-CoA
- ModelSEED rxn30213 (Phospho-pantethiene adenylyltransferase; 3'-dephospho-CoA pyrophosphorylase; ATP:pantetheine-4'-phosphate adenylyltransferase; Pantetheine-phosphate adenylyltransferase; U95; dephospho-CoA pyrophosphorylase; dephospho-coenzyme A pyrophosphorylase; pantetheine phosphate adenylyltransferase; pantetheine-phosphate adenylyltransferase; pantetheine-phosphateadenylyltransferase; panthetheine-phosphate adenylyltransferase): ATP + Phosphopantetheine = PPi + Dephospho-CoA
- ModelSEED rxn32643 (Pantetheine-phosphate adenylyltransferase; 3'-dephospho-CoA pyrophosphorylase; ATP:pantetheine-4'-phosphate adenylyltransferase; Phospho-pantethiene adenylyltransferase; dephospho-CoA pyrophosphorylase; dephospho-coenzyme A pyrophosphorylase; pantetheine phosphate adenylyltransferase; pantetheine-phosphate adenylyltransferase; pantetheine-phosphateadenylyltransferase; panthetheine-phosphate adenylyltransferase; rxn498_x): ATP + Phosphopantetheine = PPi + Dephospho-CoA
- VMH PTPAT: h + ATP + Pantetheine 4-phosphate => Diphosphate + Dephospho-CoA
- VMH PTPATe: h + ATP + Pantetheine 4-phosphate => Diphosphate + Dephospho-CoA
- VMH r0590: h + ATP + Pantetheine 4-phosphate => Diphosphate + Dephospho-CoA
